Candidate Homo sapiens genes, from OCR of the figure and alias matching: TNF, BID, APAF1, PARP1, BCL2, CFLAR, CASP1, CASP2, CASP4, CASP5, CASP6, CASP8, CASP9, CASP10, CASP12, CASP14, CASP3, CASP7, BAX, BBC3, ESR2

Caption: Main mechanisms of estrogen-induced apoptosis in prostate cancer cells. On the right side of the figure, the main transcriptional mechanisms mediated by ERs are indicated; on the left side, is an illustration of how the apoptotic pathway (highlighted by the red outline) is consequently activated. Both extrinsic and intrinsic pathways are involved in apoptosis of PC cells. The red arrows pointing up indicate activation and/or expression increase, while those pointing down indicate inhibition and/or expression decrease. See text for more details.
Paper: Estrogen Receptors-Mediated Apoptosis in Hormone-Dependent Cancers. Adele Chimento, et al. Int J Mol Sci. 2022 Feb;23(3):1242. PMC8835409, F4
Pathway figure: Estrogen Receptors-Mediated Apoptosis in Hormone-Dependent Cancers
